MNXR117015: reaction in the MetaNetX namespace

Reaction: adenosine 3',5'-bisphosphate (MNXM1103458) + H(+) (MNXM1) + a [heparan sulfate] containing alpha-D-N-sulfoglucosamine 3,6-O-bissulfate (MNXM731930) = 3'-phosphoadenylyl sulfate (MNXM1104555) + a [heparan sulfate] containing 2-N,6-O-disulfo-alpha-D-glucosamine (MNXM727173)
Mass and charge balanced.
Compounds:
- adenosine 3',5'-bisphosphate (MNXM1103458; chebi:58343), C10H11N5O10P2, charge -4, SMILES NC1=NC=NC2=C1N=CN2[C@@H]1O[C@H](COP(=O)([O-])[O-])[C@@H](OP(=O)([O-])[O-])[C@H]1O
- H(+) (MNXM1; mnx:PROTON), H, charge 1, SMILES [H+]
- a [heparan sulfate] containing alpha-D-N-sulfoglucosamine 3,6-O-bissulfate (MNXM731930; metacycM:Heparan-Glc-N-3-6-trisulfate), C62H83NO76S7*3, charge -11, SMILES [*]N[C@@H](CO[C@@H]1OC[C@@H](O[C@@H]2O[C@H](CO)[C@H](O)[C@H](O[C@@H]3O[C@H](CO)[C@H](O)[C@H](O[C@@H]4O[C@H](C(=O)[O-])[C@@H](O[C@H]5O[C@H](COS(=O)(=O)[O-])[C@@H](O[C@H]6O[C@@H](C(=O)[O-])[C@@H](O[C@H]7O[C@H](COS(=O)(=O)[O-])[C@@H](O[C@H]8O[C@H](C(=O)[O-])[C@@H](O[C@H]9O[C@H](COS(=O)(=O)[O-])[C@@H](O[C@H]%10O[C@@H](C(=O)[O-])[C@@H](O[*])[C@H](O)[C@H]%10O)[C@H](OS(=O)(=O)[O-])[C@H]9OS(=O)(=O)[O-])[C@H](O)[C@H]8O)[C@H](O)[C@H]7OS(=O)(=O)[O-])[C@H](O)[C@H]6O)[C@H](O)[C@H]5OS(=O)(=O)[O-])[C@H](O)[C@H]4O)[C@H]3O)[C@H]2O)[C@H](O)[C@H]1O)C([*])=O
- 3'-phosphoadenylyl sulfate (MNXM1104555; chebi:58339), C10H11N5O13P2S, charge -4, SMILES NC1=NC=NC2=C1N=CN2[C@@H]1O[C@H](COP(=O)([O-])OS(=O)(=O)[O-])[C@@H](OP(=O)([O-])[O-])[C@H]1O
- a [heparan sulfate] containing 2-N,6-O-disulfo-alpha-D-glucosamine (MNXM727173; metacycM:Heparan-GlcN-6-N-bisulfate), C62H84NO73S6*3, charge -10, SMILES [*]N[C@@H](CO[C@@H]1OC[C@@H](O[C@@H]2O[C@H](CO)[C@H](O)[C@H](O[C@@H]3O[C@H](CO)[C@H](O)[C@H](O[C@@H]4O[C@H](C(=O)[O-])[C@@H](O[C@H]5O[C@H](COS(=O)(=O)[O-])[C@@H](O[C@H]6O[C@@H](C(=O)[O-])[C@@H](O[C@H]7O[C@H](COS(=O)(=O)[O-])[C@@H](O[C@H]8O[C@H](C(=O)[O-])[C@@H](O[C@H]9O[C@H](COS(=O)(=O)[O-])[C@@H](O[C@H]%10O[C@@H](C(=O)[O-])[C@@H](O[*])[C@H](O)[C@H]%10O)[C@H](O)[C@H]9OS(=O)(=O)[O-])[C@H](O)[C@H]8O)[C@H](O)[C@H]7OS(=O)(=O)[O-])[C@H](O)[C@H]6O)[C@H](O)[C@H]5OS(=O)(=O)[O-])[C@H](O)[C@H]4O)[C@H]3O)[C@H]2O)[C@H](O)[C@H]1O)C([*])=O
EC numbers: 2.8.2

The same reaction in each source database:
- MetaCyc RXN-11563: a [heparan sulfate] containing 2-N,6-O-disulfo-alpha-D-glucosamine + 3'-phosphoadenylyl-sulfate => a [heparan sulfate] containing alpha-D-N-sulfoglucosamine 3,6-O-bissulfate + adenosine 3',5'-bisphosphate + H+
